Pathway figure: Selected pathways up- and downregulated by the additional hemorrhagic shock
Paper: Hemorrhagic Shock Induces a Rapid Transcriptomic Shift of the Immune Balance in Leukocytes after Experimental Multiple Injury. Lisa Debler, et al. Mediators Inflamm. 2021;2021:6654318. PMC7857921, F4
Automatic matches of the figure's words to Homo sapiens gene names (unchecked): TLR4, CD14, ADAM9, TLR6, TIRAP, CD4, CCL3, S100A8, S100A9, C5AR1

Caption: Selected pathways up- and downregulated by the additional hemorrhagic shock. Upregulated pathways (red) include cytokine and chemokine secretion, neutrophil chemotaxis, cell adhesion, and the toll-like receptor signaling pathway and affect mainly the innate immune response. Signaling pathways such as the JNK, ERK1/2 and MAPK cascades, and NFκB signaling were also upregulated. Downregulated pathways (green) affect largely the adaptive immunity, such as B- and T-cell activation as well as the MHC class II protein complex.
